Reaction: H2O + Acceptor + Tyramine <-> NH3 + Reduced acceptor + 4-Hydroxyphenylacetaldehyde (SABIO-RK)
MetaNetX Reaction: MNXR131115

Alcaligenes faecalis: aralkylamine dehydrogenase (EC 1.4.9.2), aauB (P84888), aauA (P84887), aauA (P84887). Source: Aromatic amine dehydrogenase, a second tryptophan tryptophylquinone enzyme (PMID 8188594).
  - H2O + Tyramine + Acceptor => NH3 + 4-Hydroxyphenylacetaldehyde + Reduced acceptor; rate law Substrate inhibition; pH 7.5, 28 °C; Vmax 0.0002833 mol s^-1 g^-1, concentration(Acceptor) 0.00033 M, Ki(Tyramine) 0.00108 M, Km(Tyramine) 5.4e-06 M
  - Tyramine + Acceptor + H2O => Reduced acceptor + NH3 + 4-Hydroxyphenylacetaldehyde; pH 7.5, 28 °C; Km(Acceptor) 0.00045 M
Alcaligenes faecalis: aralkylamine dehydrogenase (EC 1.4.9.2), aauB (P84888), aauA (P84887), aauB (P84888). Source: Aromatic amine dehydrogenase, a second tryptophan tryptophylquinone enzyme (PMID 8188594).
  - Tyramine + Acceptor + H2O => Reduced acceptor + NH3 + 4-Hydroxyphenylacetaldehyde; pH 7.5, 28 °C; Km(Acceptor) 0.00025 M
  - H2O + Acceptor + Tyramine => Reduced acceptor + 4-Hydroxyphenylacetaldehyde + NH3; inhibited by Isoniazid; rate law Noncompetitive inhibition; pH 7.5, 28 °C; Ki(Isoniazid) 8.4e-06 M
  - Tyramine + H2O + Acceptor => NH3 + 4-Hydroxyphenylacetaldehyde + Reduced acceptor; inhibited by Iproniazid; rate law Noncompetitive inhibition; pH 7.5, 28 °C; Ki(Iproniazid) 0.000186 M